HOXD8: pathway-derived functional interactions
Reactome functional interaction network. Organism: Homo sapiens.

HOXD8 is acted on by [expression control] CTBP2, SUZ12, TCF12.